Pathway figure: The hierarchical executive control system for movement
Paper: What Is the Evidence for Inter-laminar Integration in a Prefrontal Cortical Minicolumn?. Ioan Opris, et al. Front Neuroanat. 2017;11:116. PMC5735117, Figure 6

Caption: The hierarchical executive control system for movement. The executive control system is anatomically organized via a hierarchical architecture of cortical modules (layers, minicolumns with microcircuits), subcortical nuclei (basal ganglia and thalamus with cortical-subcortical-thalamic loops; hippocampus and hypothalamus), brainstem (midbrain, pons, medulla with cortical-brainstem networks), and spinal cord (locomotor central pattern generators, CPG). At the higher level in the hierarchy are the columnar laminar modules of frontal (cognitive), parietal (motor), extrastriate (visual), temporal, orbital frontal cortices (emotion) and entorhinal (limbic), Beneath, are the subcortical structures: striatum (caudate, Cn, putamen, Pu and nucleus accumbens, NAcc), globus pallidus [GPe/GPi (external/internal segments), the dopaminergic ventral tegmental area (VTA), the ventral pallidum (VP), substantia nigra (SNc/SNr: pars compacta/pars reticulata), subthalamic nucleus (STN) and the thalamus. Motivation and emotion are processed by the hypothalamus and amygdala, respectively. The coordination of the navigation systems involves the frontal cortex and the hippocampus (Hipp). The subthalamic locomotor region (SLR) is a subcortical center for coordinating locomotion. At the level of the brain-stem and spinal cord, locomotion is initiated by the direct activation or disinhibition of the mesencephalic locomotor region (MLR) and/or the reticulospinal (RS) pathway. Stimulation of the MLR activates reticulospinal neurons which project through the ventrolateral funiculus to activate spinal locomotor central pattern generator neurons, in part, by the release of excitatory amino acids. The reticulospinal pathway is considered to comprise the primary “command pathway” for the initiation of locomotion. MLR stimulation also activates in parallel, multiple monoaminergic descending pathways during centrally-generated locomotion. The flexor (F) and extensor (E) components of the locomotor CPG are activated/modulated by descending bilateral reticulospinal and monoaminergic projections as well as by crossed excitatory (▸) and inhibitory (•) segmental projections from the CPG opposite to it. Sensory afferents from skin and muscles innervate spinal neurons in the dorsal horn, intermediate zone and ventral horn to fine-tune the locomotor step cycle. Details of the flexor and extensor components of the CPG are omitted in order to emphasize general interconnections between them and their target neurons. LC, locus ceruleus; SubC, subceruleus; KF, Kölliker-Fuse; DRG, dorsal root ganglia; L, left; R, right; TA, tibialis anterior; Sart, Sartorius; FDL, flexor digitorum longus; LG, lateral gastrocnemius; ST, semitendinosus.
